Organism: Saccharomyces cerevisiae S288C

## Function
Positively regulates the activity of the minus-end directed microtubule motor protein dynein. Plays a central role in positioning the mitotic spindle at the bud neck during cell division. Targets cytoplasmic dynein to microtubule plus ends, thereby promoting dynein-mediated microtubule sliding along the bud cortex and consequently the movement of the mitotic spindle to the bud neck. Following plus end binding, dynein may be offloaded to the cortex by NUM1. Required for viability in the absence of the kinesin-related microtubule-dependent motor protein CIN8.

## Reactions catalysed
Cytidine monophosphate + 2-O-acetyl-1-O-hexadecyl-sn-glycero-3-phosphocholine => Acetic acid + Hydrogen Ion + Lyso-PAF C-16

Enzyme or complex:   	 platelet-activating factor acetylhydrolase IB subunit alpha (PAC1, UniProt P39946)